Phosphatidylinositol phosphate metabolism in Homo sapiens
Subsystem of Swainston2016 - Reconstruction of human metabolic network (Recon 2.2) (BioModels MODEL1603150001), a genome-scale metabolic model of Homo sapiens. It holds 52 reactions and 34 genes.

- dolichyl D-mannosyl phosphate + N-acetyl-D-glucosaminylphosphatidylinositol → 2 H+ + dolichyl phosphate(2-) + mannosyl-glucosaminyl-acylphosphatidylinositiol (H2) in the endoplasmic reticulum. GlcN-acylPI mannosyltransferase, endoplasmic reticulum, no gene assigned. PMID 11226175, 15635094.
- phosphatidylethanolamine + mannosyl-glucosaminyl-acylphosphatidylinositiol (H2) → diglyceride + phosphoethanolaminyl-mannosyl-glucosylaminyl-acylphosphatidylinositol (H5) in the endoplasmic reticulum. H2 phosphoethanolaminyl transferase, endoplasmic reticulum, encoded by PIGN. PMID 10574991.
- dolichyl D-mannosyl phosphate + phosphoethanolaminyl-mannosyl-glucosylaminyl-acylphosphatidylinositol (H5) → (mannosyl),(phosphoethanolaminyl)-mannosyl-glucosylaminyl-acylphosphatidylinositol (B) + 2 H+ + dolichyl phosphate(2-) in the endoplasmic reticulum. H5 mannosyltransferase, endoplasmic reticulum, no gene assigned. PMID 15623507.
- (mannosyl),(phosphoethanolaminyl)-mannosyl-glucosylaminyl-acylphosphatidylinositol (B) + dolichyl D-mannosyl phosphate → 2 H+ + (dimannosyl),(phosphoethanolaminyl)-mannosyl-glucosylaminyl-acylphosphatidylinositol (H6) + dolichyl phosphate(2-) in the endoplasmic reticulum. B mannosyltransferase, endoplasmic reticulum, no gene assigned. PMID 8861954.
- phosphatidylethanolamine + (dimannosyl),(phosphoethanolaminyl)-mannosyl-glucosylaminyl-acylphosphatidylinositol (H6) → diglyceride + (phosphoethanolaminyl-dimannosyl),(phosphoethanolaminyl)-mannosyl-glucosaminyl-acylphosphatidylinositol (H7) in the endoplasmic reticulum. H6 phosphoethanolaminyl transferase, endoplasmic reticulum, encoded by PIGO and PIGF. PMID 10781593, 8463218.
- phosphatidylethanolamine + (phosphoethanolaminyl-dimannosyl),(phosphoethanolaminyl)-mannosyl-glucosaminyl-acylphosphatidylinositol (H7) → diglyceride + {[PE-Man-],[PE-]Man},{PE-}Man-GlcN-acylPI in the endoplasmic reticulum. H7 phosphoethanolaminyl transferase, endoplasmic reticulum, encoded by PIGG and PIGF. PMID 15632136.
- dolichyl D-mannosyl phosphate + {[PE-Man-],[PE-]Man},{PE-}Man-GlcN-acylPI → dolichyl phosphate(2-) + 2 H+ + mannosyl-3-(phosphoethanolaminyl-mannosyl)-glucosaminyl-acylphosphatidylinositol (M4A) in the endoplasmic reticulum. H8 mannosyltransferase, endoplasmic reticulum, encoded by PIGZ. PMID 15208306.
- dolichyl D-mannosyl phosphate + {[PE-Man-],[PE-]Man},{PE-}Man-GlcN-acylPI → dolichyl phosphate(2-) + 2 H+ + mannosyl-3-(phosphoethanolaminyl-mannosyl)-glucosaminyl-acylphosphatidylinositol (M4A)) in the endoplasmic reticulum. H8 mannosyltransferase, endoplasmic reticulum, encoded by PIGZ. PMID 15208306.
- acyl-GPI + mannosyl-3-(phosphoethanolaminyl-mannosyl)-glucosaminyl-acylphosphatidylinositol (M4A)) → glycophosphatidylinositol (GPI) signal sequence (C-terminal peptide) + mannosyl-3-(phosphoethanolaminyl-mannosyl)-glucosaminyl-acylphosphatidylinositol-Protein (M4A) in the endoplasmic reticulum. M4A transamidase, endoplasmic reticulum, encoded by PIGS and PIGU and GPAA1 and PIGK. PMID 10727241, 11483512, 12802054, 15208306, 9356492, 9468317. EC 2.6.-.- NCD
- {[PE-Man-],[PE-]Man},{PE-}Man-GlcN-acylPI + acyl-GPI → glycophosphatidylinositol (GPI) signal sequence (C-terminal peptide) + {[(Prot-PE-Man),(PE)-Man],[PE]}-Man-GlcN-acylPI in the endoplasmic reticulum. H8 transamidase, endoplasmic reticulum, encoded by PIGS and PIGT and PIGU and GPAA1 and PIGK. PMID 10727241, 11483512, 12802054, 15632136, 9356492, 9468317. EC 2.6.-.- NCD
- H2O + {[(Prot-PE-Man),(PE)-Man],[PE]}-Man-GlcN-acylPI → H+ + deacylated-glycophosphatidylinositol (GPI)-anchored protein + palmitate in the endoplasmic reticulum. glycophosphatidylinositol (GPI) deacylase, endoplasmic reticulum, encoded by PGAP1. PMID 14734546.
- dolichyl D-mannosyl phosphate + (phosphoethanolaminyl-dimannosyl),(phosphoethanolaminyl)-mannosyl-glucosaminyl-acylphosphatidylinositol (H7) → 2 H+ + dolichyl phosphate(2-) + ({[(mannosyl),(phosphoethanolaminyl)]-dimannosyl},{phosphoethanolaminyl})-mannosyl-glucosaminyl-acylphosphatidylinositol (M4B) in the endoplasmic reticulum. H7 mannosyltransferase, endoplasmic reticulum, no gene assigned. PMID 15208306.
- phosphatidylethanolamine + ({[(mannosyl),(phosphoethanolaminyl)]-dimannosyl},{phosphoethanolaminyl})-mannosyl-glucosaminyl-acylphosphatidylinositol (M4B) → diglyceride + mannosyl-3-(phosphoethanolaminyl-mannosyl)-glucosaminyl-acylphosphatidylinositol (M4A)) in the endoplasmic reticulum. M4B phosphoethanolaminyl transferase, endoplasmic reticulum, encoded by PIGG and PIGF. PMID 15208306, 15632136.
- ({[(mannosyl),(phosphoethanolaminyl)]-dimannosyl},{phosphoethanolaminyl})-mannosyl-glucosaminyl-acylphosphatidylinositol (M4B) + acyl-GPI → glycophosphatidylinositol (GPI) signal sequence (C-terminal peptide) + ({[(mannosyl),(phosphoethanolaminyl)]-dimannosyl},{phosphoethanolaminyl})-mannosyl-glucosaminyl-acylphosphatidylinositol-Protein (M4B) in the endoplasmic reticulum. M4B transamidase, endoplasmic reticulum, encoded by PIGS and PIGT and PIGU and GPAA1 and PIGK. PMID 10727241, 11483512, 12802054, 15208306, 9356492, 9468317. EC 2.6.-.- NCD
- (phosphoethanolaminyl-dimannosyl),(phosphoethanolaminyl)-mannosyl-glucosaminyl-acylphosphatidylinositol (H7) + acyl-GPI → glycophosphatidylinositol (GPI) signal sequence (C-terminal peptide) + (phosphoethanolaminyl-dimannosyl),(phosphoethanolaminyl)-mannosyl-glucosaminyl-acylphosphatidylinositol in the endoplasmic reticulum. H7 transamidase, endoplasmic reticulum, encoded by PIGS and PIGT and PIGU and GPAA1 and PIGK. PMID 10727241, 11483512, 12802054, 15632136, 9356492, 9468317. EC 2.6.-.- NCD
- H2O + (phosphoethanolaminyl-dimannosyl),(phosphoethanolaminyl)-mannosyl-glucosaminyl-acylphosphatidylinositol → H+ + deacylated-(phosphoethanolaminyl-dimannosyl),(phosphoethanolaminyl)-mannosyl-glucosaminyl-acylphosphatidylinositol + palmitate in the endoplasmic reticulum. glycophosphatidylinositol (GPI) deacylase, endoplasmic reticulum, encoded by PGAP1. PMID 14734546.
- (dimannosyl),(phosphoethanolaminyl)-mannosyl-glucosylaminyl-acylphosphatidylinositol (H6) + dolichyl D-mannosyl phosphate → 2 H+ + dolichyl phosphate(2-) + (trimannosyl),(phosphoethanolaminyl)-mannosyl-glucosaminyl-acylphosphatidylinositol (M4C) in the endoplasmic reticulum. H6 mannosyltransferase, endoplasmic reticulum, no gene assigned. PMID 15208306.
- phosphatidylethanolamine + (trimannosyl),(phosphoethanolaminyl)-mannosyl-glucosaminyl-acylphosphatidylinositol (M4C) → diglyceride + ({[(mannosyl),(phosphoethanolaminyl)]-dimannosyl},{phosphoethanolaminyl})-mannosyl-glucosaminyl-acylphosphatidylinositol (M4B) in the endoplasmic reticulum. M4C phosphoethanolaminyl transferase, endoplasmic reticulum, encoded by PIGO and PIGF. PMID 15208306, 15632136.
- dolichyl D-mannosyl phosphate + mannosyl-glucosaminyl-acylphosphatidylinositiol (H2) → 2 H+ + dolichyl phosphate(2-) + dimannosyl-glucosaminyl-acylphosphatidylinositol (H3) in the endoplasmic reticulum. H2 mannosyltransferase, endoplasmic reticulum, no gene assigned. PMID 15623507.
- phosphatidylethanolamine + dimannosyl-glucosaminyl-acylphosphatidylinositol (H3) → diglyceride + (mannosyl),(phosphoethanolaminyl)-mannosyl-glucosylaminyl-acylphosphatidylinositol (B) in the endoplasmic reticulum. H3 phosphoethanolaminyl transferase, endoplasmic reticulum, encoded by PIGN. PMID 10574991.
- dolichyl D-mannosyl phosphate + dimannosyl-glucosaminyl-acylphosphatidylinositol (H3) → 2 H+ + dolichyl phosphate(2-) + trimannosyl-glucosaminyl-acylphosphatidylinositol (H4) in the endoplasmic reticulum. H3 mannosyltransferase, endoplasmic reticulum, no gene assigned. PMID 8861954.
- phosphatidylethanolamine + trimannosyl-glucosaminyl-acylphosphatidylinositol (H4) → diglyceride + phosphoethanolaminyl-trimannosyl-glucosaminyl-acylphosphatidylinositol (H6) in the endoplasmic reticulum. H4 phosphoethanolaminyl transferase, endoplasmic reticulum, encoded by PIGO and PIGF. PMID 10781593, 8463218.
- phosphatidylethanolamine + phosphoethanolaminyl-trimannosyl-glucosaminyl-acylphosphatidylinositol (H6) → diglyceride + (phosphoethanolaminyl-mannosyl),(phosphoethanolaminyl)-dimannosyl-glucosaminyl-acylphosphatidylinositol (H7) in the endoplasmic reticulum. H6 phosphoethanolaminyl transferase, endoplasmic reticulum, encoded by PIGG and PIGF. PMID 15632136.
- phosphatidylethanolamine + (phosphoethanolaminyl-mannosyl),(phosphoethanolaminyl)-dimannosyl-glucosaminyl-acylphosphatidylinositol (H7) → diglyceride + {[PE-Man-],[PE-]Man},{PE-}Man-GlcN-acylPI in the endoplasmic reticulum. H7 phosphoethanolaminyl transferase, endoplasmic reticulum, encoded by PIGN. PMID 10574991.
- phosphatidylethanolamine + phosphoethanolaminyl-trimannosyl-glucosaminyl-acylphosphatidylinositol (H6) → diglyceride + (phosphoethanolaminyl-dimannosyl),(phosphoethanolaminyl)-mannosyl-glucosaminyl-acylphosphatidylinositol (H7) in the endoplasmic reticulum. H6 phosphoethanolaminyl transferase, endoplasmic reticulum, encoded by PIGN. PMID 10574991.
- phosphatidylethanolamine + trimannosyl-glucosaminyl-acylphosphatidylinositol (H4) → diglyceride + (dimannosyl),(phosphoethanolaminyl)-mannosyl-glucosylaminyl-acylphosphatidylinositol (H6) in the endoplasmic reticulum. H4 phosphoethanolaminyl transferase, endoplasmic reticulum, encoded by PIGN. PMID 10574991.
- 1-phosphatidyl-1D-myo-inositol(1-) + ATP(4-) → H+ + 1-phosphatidyl-1D-myo-inositol 5-phosphate(3-) + ADP(3-) in the Golgi apparatus. RE1441 (EC 2.7.1.68), encoded by PIP5K1A or PIP5K1B or PIP5K1C. PMID 10231032, 10358929, 11493657, 9211928.
- ATP(4-) + 1-phosphatidyl-1D-myo-inositol 5-phosphate(3-) + 4 H+ → ADP(3-) + 1-phosphatidyl-1D-myo-inositol 4,5-bisphosphate in the Golgi apparatus. RE2972 (EC 2.7.1.67), encoded by PI4KA or PI4KB. PMID 10358929, 11493657, 7961848, 9211928.
- ATP(4-) + 1-phosphatidyl-1D-myo-inositol 5-phosphate(3-) → H+ + ADP(3-) + 1-phosphatidyl-1D-myo-inositol 3,5-bisphosphate(5-) in the Golgi apparatus. RE2973 (EC 2.7.1.137), encoded by PIK3C2A or PIK3C2B or PIK3C2G. PMID 10358929, 11493657, 9043658, 9211928.
- ATP(4-) + 1-phosphatidyl-1D-myo-inositol 3,5-bisphosphate(5-) → H+ + ADP(3-) + 1-phosphatidyl-1D-myo-inositol 3,4,5-trisphosphate(7-) in the Golgi apparatus. RE1957 (EC 2.7.1.68), encoded by PIP5K1A or PIP5K1B or PIP5K1C. PMID 10231032, 10358929, 11493657, 9211928.
- H2O + 1-phosphatidyl-1D-myo-inositol 4,5-bisphosphate ⇌ phosphate + 1-phosphatidyl-1D-myo-inositol 5-phosphate(3-) + 5 H+ in the nucleus. RE1447 (EC 3.1.3.66), no gene assigned. PMID 11756679, 7556092, 7567999, 9295334, 9356448.
- H2O + 1-phosphatidyl-1D-myo-inositol 5-phosphate(3-) ⇌ 1-phosphatidyl-1D-myo-inositol(1-) + phosphate in the nucleus. RE1448 (EC 3.1.3.67), no gene assigned. PMID 7556092, 9367831.
- H2O + 1-phosphatidyl-1D-myo-inositol 4-phosphate(3-) ⇌ 1-phosphatidyl-1D-myo-inositol(1-) + phosphate in the nucleus. RE3272 (EC 3.1.3.66), no gene assigned. PMID 7556092.
- ATP(4-) + 1-phosphatidyl-1D-myo-inositol 5-phosphate(3-) → H+ + ADP(3-) + 1-phosphatidyl-1D-myo-inositol 3,5-bisphosphate(5-) in the nucleus. RE2973 (EC 2.7.1.137), encoded by PIK3C2A or PIK3C2B or PIK3C2G. PMID 10358929, 11493657, 9043658, 9211928.
- ATP(4-) + 1-phosphatidyl-1D-myo-inositol 3-phosphate(3-) → H+ + ADP(3-) + 1-phosphatidyl-1D-myo-inositol 3,5-bisphosphate(5-) in the Golgi apparatus. RE2974 (EC 2.7.1.68), encoded by PIP5K1A or PIP5K1B or PIP5K1C. PMID 10231032, 10358929, 11493657, 9211928.
- ATP(4-) + 1-phosphatidyl-1D-myo-inositol 3-phosphate(3-) → H+ + ADP(3-) + 1-phosphatidyl-1D-myo-inositol 3,5-bisphosphate(5-) in the nucleus. RE2974 (EC 2.7.1.68), no gene assigned. PMID 10231032, 10358929, 11493657, 9211928.
- ATP(4-) + 1-phosphatidyl-1D-myo-inositol 3-phosphate(3-) → ADP(3-) + H+ + 1-phosphatidyl-1D-myo-inositol 3,5-bisphosphate(5-) in the endoplasmic reticulum. RE2974 (EC 2.7.1.68), encoded by PIP4K2C or PIP4K2A or PIP4K2B. PMID 10231032, 10358929, 11493657, 9211928.
- ATP(4-) + 1-phosphatidyl-1D-myo-inositol 3,5-bisphosphate(5-) → ADP(3-) + H+ + 1-phosphatidyl-1D-myo-inositol 3,4,5-trisphosphate(7-) in the endoplasmic reticulum. RE1957 (EC 2.7.1.68), encoded by PIP4K2C or PIP4K2A or PIP4K2B. PMID 10231032, 10358929, 11493657, 9211928. IT - fixed proton
- H2O + 1-phosphatidyl-1D-myo-inositol 3,4,5-trisphosphate(7-) ⇌ phosphate + 1-phosphatidyl-1D-myo-inositol 3,5-bisphosphate(5-) in the endoplasmic reticulum. RE3268 (EC 3.1.3.67), no gene assigned. PMID 7556092. IT - fixed proton
- H2O + 1-phosphatidyl-1D-myo-inositol 3,5-bisphosphate(5-) ⇌ phosphate + 1-phosphatidyl-1D-myo-inositol 5-phosphate(3-) in the cytoplasm. RE3269 (EC 3.1.3.66), encoded by MTMR2 or MTMR3. PMID 7556092. Recin 1 had irreversible version - PI35P3P - GPR from PI35P3P was added - May 2011 IT
- H2O + 1-phosphatidyl-1D-myo-inositol 3-phosphate(3-) ⇌ phosphate + 1-phosphatidyl-1D-myo-inositol(1-) in the cytoplasm. RE3270, no gene assigned. PMID 7556092. IT - fixed proton
- 1-phosphatidyl-1D-myo-inositol(1-) + UDP-N-acetyl-alpha-D-glucosamine(2-) → H+ + UDP(3-) + 6-(N-acetyl-alpha-D-glucosaminyl)-1-phosphatidyl-1D-myo-inositol(1-) in the cytoplasm. phosphatidylinositol N-acetylglucosaminyltransferase (EC 2.4.1.198), encoded by PIGQ and DPM2 and PIGP and PIGA and PIGC and PIGH. PMID 10814524, 10907851, 11331941, 11418246, 12655644, 7680492, 8193350, 8407896, 8806613, 9325057, 9463366.
- H2O + 6-(N-acetyl-alpha-D-glucosaminyl)-1-phosphatidyl-1D-myo-inositol(1-) → acetate + 6-(alpha-D-glucosaminyl)-1-phosphatidyl-1D-myo-inositol in the cytoplasm. N-acetylglucosaminylphosphatidylinositol deacetylase (EC 3.5.1.89), encoded by PIGL. PMID 10085243, 14742432.
- 6-(alpha-D-glucosaminyl)-1-phosphatidyl-1D-myo-inositol + palmitoyl-CoA(4-) → coenzyme A(4-) + N-acetyl-D-glucosaminylphosphatidylinositol in the cytoplasm. glucosaminylphosphatidyl inositol acetyltransferase, encoded by PIGW. PMID 14517336. EC 2.3.-.- NCD
- H2O + 1-phosphatidyl-1D-myo-inositol(1-) ⇌ H+ + phosphatidate(2-) + myo-inositol in the cytoplasm. RE3273 (EC 3.1.4.4), encoded by PLD2. PMID 3135804.
- H2O + 1-phosphatidyl-1D-myo-inositol(1-) ⇌ H+ + phosphatidate(2-) + myo-inositol in the Golgi apparatus. RE3273 (EC 3.1.4.4), encoded by PLD1. PMID 3135804. IT - changed to 1 h[c]
- ATP(4-) + 1-phosphatidyl-1D-myo-inositol(1-) → ADP(3-) + H+ + 1-phosphatidyl-1D-myo-inositol 5-phosphate(3-) in the endoplasmic reticulum. RE1441 (EC 2.7.1.68), no gene assigned. PMID 10231032, 10358929, 11493657, 9211928.
- H2O + 1-phosphatidyl-1D-myo-inositol 5-phosphate(3-) ⇌ phosphate + 1-phosphatidyl-1D-myo-inositol(1-) in the endoplasmic reticulum. RE1448 (EC 3.1.3.67), no gene assigned. PMID 7556092, 9367831.
- H2O + 1-phosphatidyl-1D-myo-inositol(1-) ⇌ H+ + phosphatidate(2-) + myo-inositol in the endoplasmic reticulum. RE3273 (EC 3.1.4.4), encoded by PLD1. PMID 3135804.
- ATP(4-) + 1-phosphatidyl-1D-myo-inositol 5-phosphate(3-) + 4 H+ → ADP(3-) + 1-phosphatidyl-1D-myo-inositol 4,5-bisphosphate in the endoplasmic reticulum. RE2972 (EC 2.7.1.137), encoded by PI4KA or PI4KB. PMID 10358929, 11493657, 9043658, 9211928.
- H2O + 1-phosphatidyl-1D-myo-inositol 4,5-bisphosphate ⇌ phosphate + 1-phosphatidyl-1D-myo-inositol 5-phosphate(3-) + 5 H+ in the mitochondrion. RE1447 (EC 3.1.3.66), no gene assigned. PMID 11756679, 7556092, 7567999, 9295334, 9356448.
- ATP(4-) + 1-phosphatidyl-1D-myo-inositol 5-phosphate(3-) + 4 H+ → ADP(3-) + 1-phosphatidyl-1D-myo-inositol 4,5-bisphosphate in the mitochondrion. RE2972 (EC 2.7.1.67), encoded by PI4KA or PI4KB. PMID 10358929, 11493657, 7961848, 9211928.